EC 6.3.4.5: argininosuccinate synthase (part 2 of 2)

Other names: arginine succinate synthetase; argininosuccinate synthetase; citrulline--aspartate ligase
Class: Ligases (EC 6.-.-.-) > Forming carbon-nitrogen bonds (EC 6.3.-.-) > Other carbon--nitrogen ligases (EC 6.3.4.-)
Reaction catalysed:
- L-citrulline + L-aspartate + ATP = 2-(N(omega)-L-arginino)succinate + AMP + diphosphate + H(+)
Rhea reactions: L-citrulline + L-aspartate + ATP = 2-(N(omega)-L-arginino)succinate + AMP + diphosphate + H(+) (RHEA:10932)
Pathways recorded on its proteins:
- Amino-acid biosynthesis; L-arginine biosynthesis; L-arginine from L-ornithine and carbamoyl phosphate (607)
- Nitrogen metabolism; urea cycle; (N(omega)-L-arginino)succinate from L-aspartate and L-citrulline (8)

- Mannheimia succiniciproducens (strain KCTC 0769BP / MBEL55E): argG (Q65SH4)
- Maricaulis maris (strain MCS10) (Caulobacter maris): argG (Q0AKJ6)
- Marinobacter nauticus (strain ATCC 700491 / DSM 11845 / VT8) (Marinobacter aquaeolei): argG (A1U3U4)
- Marinomonas sp. (strain MWYL1): argG (A6VVI2)
- Mesorhizobium japonicum (strain LMG 29417 / CECT 9101 / MAFF 303099) (Mesorhizobium loti (strain MAFF 303099)): argG (Q98E81)
- Metallosphaera sedula (strain ATCC 51363 / DSM 5348 / JCM 9185 / NBRC 15509 / TH2): argG (A4YI75)
- Methanocaldococcus jannaschii (strain ATCC 43067 / DSM 2661 / JAL-1 / JCM 10045 / NBRC 100440) (Methanococcus jannaschii): argG (Q60174)
- Methanococcoides burtonii (strain DSM 6242 / NBRC 107633 / OCM 468 / ACE-M): argG (Q12XK3)
- Methanococcus maripaludis (strain DSM 14266 / JCM 13030 / NBRC 101832 / S2 / LL): argG (P61527)
- Methanococcus vannielii: argG (P13256)
- Methanopyrus kandleri (strain AV19 / DSM 6324 / JCM 9639 / NBRC 100938): argG (Q8TWU0)
- Methanosarcina acetivorans (strain ATCC 35395 / DSM 2834 / JCM 12185 / C2A): argG (Q8TNY5)
- Methanosarcina barkeri: argG (P13257)
- Methanosarcina barkeri (strain Fusaro / DSM 804): argG (Q469Z8)
- Methanosarcina mazei (strain ATCC BAA-159 / DSM 3647 / Goe1 / Go1 / JCM 11833 / OCM 88) (Methanosarcina frisia): argG (Q8Q0U5)
- Methanosphaera stadtmanae (strain ATCC 43021 / DSM 3091 / JCM 11832 / MCB-3): argG (Q2NEC4)
- Methanospirillum hungatei JF-1 (strain ATCC 27890 / DSM 864 / NBRC 100397 / JF-1): argG (Q2FLD8)
- Methanothermobacter thermautotrophicus (strain ATCC 29096 / DSM 1053 / JCM 10044 / NBRC 100330 / Delta H) (Methanobacterium thermoautotrophicum): argG (O27322)
- Methylibium petroleiphilum (strain ATCC BAA-1232 / LMG 22953 / PM1): argG (A2SK99)
- Methylobacillus flagellatus (strain ATCC 51484 / DSM 6875 / VKM B-1610 / KT): argG (Q1H0L1)
- Methylocella silvestris (strain DSM 15510 / CIP 108128 / LMG 27833 / NCIMB 13906 / BL2): argG (B8ESL2)
- Methylococcus capsulatus (strain ATCC 33009 / NCIMB 11132 / Bath): argG (Q609X7)
- Micrococcus luteus (strain ATCC 4698 / DSM 20030 / JCM 1464 / CCM 169 / CCUG 5858 / IAM 1056 / NBRC 3333 / NCIMB 9278 / NCTC 2665 / VKM Ac-2230) (Micrococcus lysodeikticus): argG (C5CAM5)
- Microcystis aeruginosa (strain NIES-843 / IAM M-2473): argG (B0JM14)
- Moorella thermoacetica (strain ATCC 39073 / JCM 9320): argG (Q2RG67)
- Moritella abyssi: argG (Q9K4Y8)
- Moritella profunda: argG (Q9K4Z3)
- Mus musculus (Mouse): Ass1 (P16460)
- Mycobacterium avium (strain 104): argG (A0QHA8)
- Mycobacterium bovis (strain ATCC BAA-935 / AF2122/97): argG (P63643)
- Mycobacterium bovis (strain BCG / Pasteur 1173P2): argG (A1KJ75)
- Mycobacterium bovis (strain BCG / Tokyo 172 / ATCC 35737 / TMC 1019): argG (C1ANT1)
- Mycobacterium leprae (strain TN): argG (Q9CC10)
- Mycobacterium marinum (strain ATCC BAA-535 / M): argG (B2HR32)
- Mycobacterium sp. (strain JLS): argG (A3Q0T3)
- Mycobacterium sp. (strain KMS): argG (A1UH96)
- Mycobacterium sp. (strain MCS): argG (Q1B7R1)
- Mycobacterium tuberculosis (strain ATCC 25177 / H37Ra): argG (A5U315)
- Mycobacterium tuberculosis (strain ATCC 25618 / H37Rv): argG (P9WPW7)
- Mycobacterium tuberculosis (strain CDC 1551 / Oshkosh): argG (P9WPW6)
- Mycobacterium ulcerans (strain Agy99): argG (A0PP79)
- Mycolicibacterium gilvum (strain PYR-GCK) (Mycobacterium gilvum (strain PYR-GCK)): argG (A4T9W4)
- Mycolicibacterium paratuberculosis (strain ATCC BAA-968 / K-10) (Mycobacterium paratuberculosis): argG (P61525)
- Mycolicibacterium smegmatis (strain ATCC 700084 / mc(2)155) (Mycobacterium smegmatis): argG (A0QYS6)
- Mycolicibacterium vanbaalenii (strain DSM 7251 / JCM 13017 / BCRC 16820 / KCTC 9966 / NRRL B-24157 / PYR-1) (Mycobacterium vanbaalenii): argG (A1TAA6)
- Natronomonas pharaonis (strain ATCC 35678 / DSM 2160 / CIP 103997 / JCM 8858 / NBRC 14720 / NCIMB 2260 / Gabara) (Halobacterium pharaonis): argG (Q3IME2)
- Neisseria gonorrhoeae (strain ATCC 700825 / FA 1090): argG (Q5F5G5)
- Neisseria gonorrhoeae (strain NCCP11945): argG (B4RQS8)
- Neisseria meningitidis serogroup A / serotype 4A (strain DSM 15465 / Z2491): argG (Q9JWM1)
- Neisseria meningitidis serogroup B (strain ATCC BAA-335 / MC58): argG (Q9JXC1)
- Neisseria meningitidis serogroup C (strain 053442): argG (A9M4B1)
- Neisseria meningitidis serogroup C / serotype 2a (strain ATCC 700532 / DSM 15464 / FAM18): argG (A1KWJ8)
- Nitratidesulfovibrio vulgaris (strain ATCC 29579 / DSM 644 / CCUG 34227 / NCIMB 8303 / VKM B-1760 / Hildenborough) (Desulfovibrio vulgaris): argG (P61522)
- Nitratidesulfovibrio vulgaris (strain DP4) (Desulfovibrio vulgaris): argG (A1VEQ0)
- Nitratidesulfovibrio vulgaris (strain DSM 19637 / Miyazaki F) (Desulfovibrio vulgaris): argG (B8DN64)
- Nitratiruptor sp. (strain SB155-2): argG (A6Q3P9)
- Nitrobacter hamburgensis (strain DSM 10229 / NCIMB 13809 / X14): argG (Q1QHE6)
- Nitrobacter winogradskyi (strain ATCC 25391 / DSM 10237 / CIP 104748 / NCIMB 11846 / Nb-255): argG (Q3SNT5)
- Nitrosococcus oceani (strain ATCC 19707 / BCRC 17464 / JCM 30415 / NCIMB 11848 / C-107): argG (Q3J9C8)
- Nitrosomonas europaea (strain ATCC 19718 / CIP 103999 / KCTC 2705 / NBRC 14298): argG (Q82UP5)
- Nitrosomonas eutropha (strain DSM 101675 / C91 / Nm57): argG (Q0AEE4)
- Nitrosospira multiformis (strain ATCC 25196 / NCIMB 11849 / C 71): argG (Q2YA75)
- Nocardia farcinica (strain IFM 10152): argG (Q5YYD3)
- Nocardioides sp. (strain ATCC BAA-499 / JS614): argG (A1SJJ3)
- Nostoc punctiforme (strain ATCC 29133 / PCC 73102): argG (B2J6U2)
- Nostoc sp. (strain PCC 7120 / SAG 25.82 / UTEX 2576): argG (Q8YMX6)
- Novosphingobium aromaticivorans (strain ATCC 700278 / DSM 12444 / CCUG 56034 / CIP 105152 / NBRC 16084 / F199): argG (Q2G933)
- Oceanobacillus iheyensis (strain DSM 14371 / CIP 107618 / JCM 11309 / KCTC 3954 / HTE831): argG (Q8ELT8)
- Oenococcus oeni (strain ATCC BAA-331 / PSU-1): argG (Q04FC0)
- Oleidesulfovibrio alaskensis (strain ATCC BAA-1058 / DSM 17464 / G20) (Desulfovibrio alaskensis): argG (Q30YB8)
- Paenarthrobacter aurescens (strain TC1): argG (A1R591)
- Paraburkholderia phymatum (strain DSM 17167 / CIP 108236 / LMG 21445 / STM815) (Burkholderia phymatum): argG (B2JP23)
- Paraburkholderia phytofirmans (strain DSM 17436 / LMG 22146 / PsJN) (Burkholderia phytofirmans): argG (B2SY63)
- Paraburkholderia xenovorans (strain LB400): argG (Q13UR1)
- Paracidovorax citrulli (strain AAC00-1) (Acidovorax citrulli): argG (A1TNA2)
- Paracoccus denitrificans (strain Pd 1222): argG (A1AZB7)
- Parafrankia sp. (strain EAN1pec): argG (A8LE46)
- Paramagnetospirillum magneticum (strain ATCC 700264 / AMB-1) (Magnetospirillum magneticum): argG (Q2W896)
- Parasynechococcus marenigrum (strain WH8102): argG (Q7U3B9)
- Parvibaculum lavamentivorans (strain DS-1 / DSM 13023 / NCIMB 13966): argG (A7HSW4)
- Pasteurella multocida (strain Pm70): argG (P57877)
- Pectobacterium atrosepticum (strain SCRI 1043 / ATCC BAA-672) (Erwinia carotovora subsp. atroseptica): argG (Q6DAZ8)
- Pectobacterium carotovorum subsp. carotovorum (strain PC1): argG (C6DIG9)
- Pectobacterium parmentieri: argG (P55744)
- Pelagibacter ubique (strain HTCC1062): argG (Q4FNX4)
- Pelobacter propionicus (strain DSM 2379 / NBRC 103807 / OttBd1): argG (A1ATU4)
- Pelodictyon phaeoclathratiforme (strain DSM 5477 / BU-1): argG (B4S9U5)
- Pelotomaculum thermopropionicum (strain DSM 13744 / JCM 10971 / SI): argG (A5D510)
- Photobacterium profundum (strain SS9): argG (Q6LVG8)
- Photorhabdus laumondii subsp. laumondii (strain DSM 15139 / CIP 105565 / TT01) (Photorhabdus luminescens subsp. laumondii): argG (Q7MYD8)
- Picosynechococcus sp. (strain ATCC 27264 / PCC 7002 / PR-6) (Agmenellum quadruplicatum): argG (B1XN65)
- Picrophilus torridus (strain ATCC 700027 / DSM 9790 / JCM 10055 / NBRC 100828 / KAW 2/3): argG (Q6L1N7)
- Polaromonas naphthalenivorans (strain CJ2): argG (A1VL71)
- Polaromonas sp. (strain JS666 / ATCC BAA-500): argG (Q12D55)
- Polynucleobacter asymbioticus (strain DSM 18221 / CIP 109841 / QLW-P1DMWA-1) (Polynucleobacter necessarius subsp. asymbioticus): argG (A4SZQ2)
- Polynucleobacter necessarius subsp. necessarius (strain STIR1): argG (B1XRS6)
- Prochlorococcus marinus (strain AS9601): argG (A2BTT9)
- Prochlorococcus marinus (strain MIT 9211): argG (A9BDR3)
- Prochlorococcus marinus (strain MIT 9215): argG (A8G7L2)
- Prochlorococcus marinus (strain MIT 9301): argG (A3PFJ6)
- Prochlorococcus marinus (strain MIT 9303): argG (A2CE29)
- Prochlorococcus marinus (strain MIT 9312): argG (Q317T4)
- Prochlorococcus marinus (strain MIT 9313): argG (Q7V3S9)
- Prochlorococcus marinus (strain MIT 9515): argG (A2BZ94)
- Prochlorococcus marinus (strain NATL1A): argG (A2C5I6)
- Prochlorococcus marinus (strain NATL2A): argG (Q46I72)
- Prochlorococcus marinus (strain SARG / CCMP1375 / SS120): argG (Q7V9F8)
- Prochlorococcus marinus subsp. pastoris (strain CCMP1986 / NIES-2087 / MED4): argG (Q7UZG0)
- Prosthecochloris aestuarii (strain DSM 271 / SK 413): argG (B4S7R9)
- Pseudarthrobacter chlorophenolicus (strain ATCC 700700 / DSM 12829 / CIP 107037 / JCM 12360 / KCTC 9906 / NCIMB 13794 / A6) (Arthrobacter chlorophenolicus): argG (B8HGC9)
- Pseudoalteromonas atlantica (strain T6c / ATCC BAA-1087): argG (Q15X83)
- Pseudoalteromonas translucida (strain TAC 125): argG (Q3IHT8)
- Pseudomonas aeruginosa (strain ATCC 15692 / DSM 22644 / CIP 104116 / JCM 14847 / LMG 12228 / 1C / PRS 101 / PAO1): argG (Q9HY84)
- Pseudomonas aeruginosa (strain LESB58): argG (B7UVV5)
- Pseudomonas aeruginosa (strain UCBPP-PA14): argG (Q02QZ6)
- Pseudomonas entomophila (strain DSM 28517 / CCUG 61470 / CECT 7985 / L48): argG (Q1IE03)
- Pseudomonas fluorescens (strain ATCC BAA-477 / NRRL B-23932 / Pf-5): argG (Q4K749)
- Pseudomonas fluorescens (strain Pf0-1): argG (Q3K7K0)
- Pseudomonas fluorescens (strain SBW25): argG (C3KBZ2)
- Pseudomonas paraeruginosa (strain DSM 24068 / PA7) (Pseudomonas aeruginosa (strain PA7)): argG (A6V1S1)
- Pseudomonas putida (strain ATCC 47054 / DSM 6125 / CFBP 8728 / NCIMB 11950 / KT2440): argG (P59604)
- Pseudomonas putida (strain ATCC 700007 / DSM 6899 / JCM 31910 / BCRC 17059 / LMG 24140 / F1): argG (A5VZI0)
- Pseudomonas putida (strain GB-1): argG (B0KUE7)
- Pseudomonas putida (strain W619): argG (B1J4I4)
- Pseudomonas savastanoi pv. phaseolicola (strain 1448A / Race 6) (Pseudomonas syringae pv. phaseolicola (strain 1448A / Race 6)): argG (Q48F14)
- Pseudomonas syringae pv. syringae (strain B728a): argG (Q4ZPK0)
- Pseudomonas syringae pv. tomato (strain ATCC BAA-871 / DC3000): argG (Q87XM3)
- Pseudothermotoga lettingae (strain ATCC BAA-301 / DSM 14385 / NBRC 107922 / TMO) (Thermotoga lettingae): argG (A8F446)
- Pseudotsuga menziesii (Douglas-fir) (Abies menziesii): P85910
- Psychrobacter arcticus (strain DSM 17307 / VKM B-2377 / 273-4): argG (Q4FR79)
- Psychrobacter cryohalolentis (strain ATCC BAA-1226 / DSM 17306 / VKM B-2378 / K5): argG (Q1Q9L2)
- Psychrobacter sp. (strain PRwf-1): argG (A5WG08)
- Psychromonas ingrahamii (strain DSM 17664 / CCUG 51855 / 37): argG (A1SRI3)
- Pyrobaculum aerophilum (strain ATCC 51768 / DSM 7523 / JCM 9630 / CIP 104966 / NBRC 100827 / IM2): argG (Q8ZU97)
- Pyrococcus furiosus (strain ATCC 43587 / DSM 3638 / JCM 8422 / Vc1): argG (Q8U484)
- Ralstonia nicotianae (strain ATCC BAA-1114 / GMI1000) (Ralstonia solanacearum): argG (Q8XWC1)
- Ralstonia pickettii (strain 12J): argG (B2UBA3)
- Rattus norvegicus (Rat): Ass1 (P09034)
- Renibacterium salmoninarum (strain ATCC 33209 / DSM 20767 / JCM 11484 / NBRC 15589 / NCIMB 2235): argG (A9WQ90)
- Rhizobium etli (strain ATCC 51251 / DSM 11541 / JCM 21823 / NBRC 15573 / CFN 42): argG (Q2K3B7)
- Rhizobium johnstonii (strain DSM 114642 / LMG 32736 / 3841) (Rhizobium leguminosarum bv. viciae): argG1 (Q1MEZ8), argG2 (Q1MAN9)
- Rhizobium meliloti (strain 1021) (Ensifer meliloti) (Sinorhizobium meliloti): argG (Q92L73)
- Rhizorhabdus wittichii (strain DSM 6014 / CCUG 31198 / JCM 15750 / NBRC 105917 / EY 4224 / RW1) (Sphingomonas wittichii): argG (A5VAK5)
- Rhodococcoides fascians (Rhodococcus fascians): argG (Q93JQ8)
- Rhodococcus erythropolis (strain PR4 / NBRC 100887): argG (C1A051)
- Rhodococcus jostii (strain RHA1): argG (Q0SI58)
- Rhodococcus opacus (strain B4): argG (C1ASZ6)
- Rhodopirellula baltica (strain DSM 10527 / NCIMB 13988 / SH1): argG (Q7UFW4)
- Rhodopseudomonas palustris (strain ATCC BAA-98 / CGA009): argG (Q6NCS7)
- Rhodopseudomonas palustris (strain BisA53): argG (Q07VN9)
- Rhodopseudomonas palustris (strain BisB18): argG (Q21DC6)
- Rhodopseudomonas palustris (strain BisB5): argG (Q13D88)
- Rhodopseudomonas palustris (strain TIE-1): argG (B3Q9D3)
- Rhodospirillum centenum (strain ATCC 51521 / SW): argG (B6IVD0)
- Rhodospirillum rubrum (strain ATCC 11170 / ATH 1.1.1 / DSM 467 / LMG 4362 / NCIMB 8255 / S1): argG (Q2RMV0)
- Rippkaea orientalis (strain PCC 8801 / RF-1) (Cyanothece sp. (strain PCC 8801)): argG (B7JVH4)
- Roseiflexus castenholzii (strain DSM 13941 / HLO8): argG (A7NPB0)
- Roseiflexus sp. (strain RS-1): argG (A5V0J9)
- Roseobacter denitrificans (strain ATCC 33942 / OCh 114) (Erythrobacter sp. (strain OCh 114)) (Roseobacter denitrificans): argG (Q16D10)
- Rubrobacter xylanophilus (strain DSM 9941 / JCM 11954 / NBRC 16129 / PRD-1): argG (Q1AS35)
- Ruegeria pomeroyi (strain ATCC 700808 / DSM 15171 / DSS-3) (Silicibacter pomeroyi): argG (Q5LWG3)
- Ruegeria sp. (strain TM1040) (Silicibacter sp.): argG (Q1GCK1)
- Ruthia magnifica subsp. Calyptogena magnifica: argG (A1AVI7)
- Saccharolobus solfataricus (strain ATCC 35092 / DSM 1617 / JCM 11322 / P2) (Sulfolobus solfataricus): argG (Q9UX31)
- Saccharomyces cerevisiae (strain ATCC 204508 / S288c) (Baker's yeast): ARG1 (P22768)
- Saccharophagus degradans (strain 2-40 / ATCC 43961 / DSM 17024): argG (Q21HZ6)
- Saccharopolyspora erythraea (strain ATCC 11635 / DSM 40517 / JCM 4748 / NBRC 13426 / NCIMB 8594 / NRRL 2338): argG (A4FDS0)
- Salinispora arenicola (strain CNS-205): argG (A8LYQ9)
- Salmonella agona (strain SL483): argG (B5F6U1)
- Salmonella arizonae (strain ATCC BAA-731 / CDC346-86 / RSK2980): argG (A9MP33)
- Salmonella dublin (strain CT_02021853): argG (B5FI16)
- Salmonella enteritidis PT4 (strain P125109): argG (B5QZW1)
- Salmonella heidelberg (strain SL476): argG (B4TJ09)
- Salmonella newport (strain SL254): argG (B4T702)
- Salmonella paratyphi B (strain ATCC BAA-1250 / SPB7): argG (A9N735)
- Salmonella schwarzengrund (strain CVM19633): argG (B4TWE1)
- Salmonella typhi: argG (Q8Z3H5)
- Salmonella typhimurium (strain LT2 / SGSC1412 / ATCC 700720): argG (Q8ZLT0)
- Schizosaccharomyces pombe (strain 972 / ATCC 24843) (Fission yeast): arg12 (O94354)
- Serratia proteamaculans (strain 568): argG (A8GL82)
- Shewanella amazonensis (strain ATCC BAA-1098 / SB2B): argG (A1S264)
- Shewanella baltica (strain OS155 / ATCC BAA-1091): argG (A3DA23)
- Shewanella baltica (strain OS185): argG (A6WTS0)
- Shewanella baltica (strain OS195): argG (A9KTY7)
- Shewanella baltica (strain OS223): argG (B8EBG0)
- Shewanella denitrificans (strain OS217 / ATCC BAA-1090 / DSM 15013): argG (Q12SM7)
- Shewanella frigidimarina (strain NCIMB 400): argG (Q089K8)
- Shewanella halifaxensis (strain HAW-EB4): argG (B0TL85)
- Shewanella loihica (strain ATCC BAA-1088 / PV-4): argG (A3Q9C9)
- Shewanella oneidensis (strain ATCC 700550 / JCM 31522 / CIP 106686 / LMG 19005 / NCIMB 14063 / MR-1): argG (Q8EK28)
- Shewanella pealeana (strain ATCC 700345 / ANG-SQ1): argG (A8GZ21)
- Shewanella piezotolerans (strain WP3 / JCM 13877): argG (B8CNI0)
- Shewanella putrefaciens (strain CN-32 / ATCC BAA-453): argG (A4YBT9)
- Shewanella sediminis (strain HAW-EB3): argG (A8G1A4)
- Shewanella sp. (strain ANA-3): argG (A0L251)
- Shewanella sp. (strain MR-4): argG (Q0HDU8)
- Shewanella sp. (strain MR-7): argG (Q0I061)
- Shewanella sp. (strain W3-18-1): argG (A1RPR6)
- Shewanella woodyi (strain ATCC 51908 / MS32): argG (B1KND6)
- Shigella boydii serotype 18 (strain CDC 3083-94 / BS512): argG (B2U204)
- Shigella boydii serotype 4 (strain Sb227): argG (Q31W50)
- Shigella dysenteriae serotype 1 (strain Sd197): argG (Q32BG2)
- Shigella flexneri: argG (P59609)
- Shigella flexneri serotype 5b (strain 8401): argG (Q0T0B0)
- Shigella sonnei (strain Ss046): argG (Q3YX68)
- Shouchella clausii (strain KSM-K16) (Alkalihalobacillus clausii): argG (Q5WED8)
- Sinorhizobium medicae (strain WSM419) (Ensifer medicae): argG (A6UE09)
- Solibacter usitatus (strain Ellin6076): argG (Q01Y56)
- Sphingopyxis alaskensis (strain DSM 13593 / LMG 18877 / RB2256) (Sphingomonas alaskensis): argG (Q1GVV6)
- Staphylococcus aureus (strain COL): argG (Q5HHC4)
- Staphylococcus aureus (strain JH1): argG (A6U068)
- Staphylococcus aureus (strain JH9): argG (A5IRD9)
- Staphylococcus aureus (strain MRSA252): argG (Q6GIC7)
- Staphylococcus aureus (strain MSSA476): argG (Q6GAW5)
- Staphylococcus aureus (strain MW2): argG (Q8NXF2)
- Staphylococcus aureus (strain Mu3 / ATCC 700698): argG (A7X0H5)
- Staphylococcus aureus (strain Mu50 / ATCC 700699): argG (P63644)
- Staphylococcus aureus (strain N315): argG (P63645)
- Staphylococcus aureus (strain NCTC 8325 / PS 47): argG (Q2FZU1)
- Staphylococcus aureus (strain Newman): argG (A6QFH2)
- Staphylococcus aureus (strain USA300 / TCH1516): argG (A8Z067)
- Staphylococcus aureus (strain USA300): argG (Q2FIB4)
- Staphylococcus aureus (strain bovine RF122 / ET3-1): argG (Q2YWS4)
- Staphylococcus carnosus (strain TM300): argG (B9DIU4)
- Staphylococcus epidermidis (strain ATCC 12228 / FDA PCI 1200): argG (Q8CPU3)
- Staphylococcus epidermidis (strain ATCC 35984 / DSM 28319 / BCRC 17069 / CCUG 31568 / BM 3577 / RP62A): argG (Q5HQK0)
- Staphylococcus haemolyticus (strain JCSC1435): argG (Q4L4X7)
- Staphylococcus saprophyticus subsp. saprophyticus (strain ATCC 15305 / DSM 20229 / NCIMB 8711 / NCTC 7292 / S-41): argG (Q49WA0)
- Streptococcus agalactiae serotype III (strain NEM316): argG (Q8E7N1)
- Streptococcus agalactiae serotype Ia (strain ATCC 27591 / A909 / CDC SS700): argG (Q3K3Q4)
- Streptococcus agalactiae serotype V (strain ATCC BAA-611 / 2603 V/R): argG (Q8E272)
- Streptococcus gordonii (strain Challis / ATCC 35105 / BCRC 15272 / CH1 / DL1 / V288): argG (A8AUN6)
- Streptococcus mutans serotype c (strain ATCC 700610 / UA159): argG (Q8CWZ0)
- Streptococcus pneumoniae (strain ATCC BAA-255 / R6): argG (Q8DRI5)
- Streptococcus pneumoniae (strain Hungary19A-6): argG (B1I814)
- Streptococcus pneumoniae serotype 2 (strain D39 / NCTC 7466): argG (Q04MW7)
- Streptococcus sanguinis (strain SK36): argG (A3CQQ4)
- Streptococcus suis (strain 05ZYH33): argG (A4VXZ4)
- Streptococcus suis (strain 98HAH33): argG (A4W488)
- Streptococcus thermophilus (strain ATCC BAA-250 / LMG 18311): argG (Q5M2K2)
- Streptococcus thermophilus (strain ATCC BAA-491 / LMD-9): argG (Q03IP8)
- Streptococcus thermophilus (strain CNRZ 1066): argG (Q5LXZ8)
- Streptococcus uberis (strain ATCC BAA-854 / 0140J): argG (B9DVV9)
- Streptomyces avermitilis (strain ATCC 31267 / DSM 46492 / JCM 5070 / NBRC 14893 / NCIMB 12804 / NRRL 8165 / MA-4680): argG (Q827Z1)
- Streptomyces clavuligerus: argG (P50986)
- Streptomyces coelicolor (strain ATCC BAA-471 / A3(2) / M145): argG (P24532)
- Streptomyces griseus subsp. griseus (strain JCM 4626 / CBS 651.72 / NBRC 13350 / KCC S-0626 / ISP 5235): argG (B1W3B3)
- Streptomyces lavendulae: argG (Q06734)
- Stutzerimonas stutzeri (strain A1501) (Pseudomonas stutzeri): argG (A4VIU7)
- Sulfolobus acidocaldarius (strain ATCC 33909 / DSM 639 / JCM 8929 / NBRC 15157 / NCIMB 11770): argG (Q4J8F1)
- Sulfurimonas denitrificans (strain ATCC 33889 / DSM 1251) (Thiomicrospira denitrificans (strain ATCC 33889 / DSM 1251)): argG (Q30QT1)
- Sulfurisphaera tokodaii (strain DSM 16993 / JCM 10545 / NBRC 100140 / 7) (Sulfolobus tokodaii): argG (Q970V0)
- Sulfurovum sp. (strain NBC37-1): argG (A6QAX6)
- Symbiobacterium thermophilum (strain DSM 24528 / JCM 14929 / IAM 14863 / T): argG (Q67KE1)
- Synechococcus elongatus (strain ATCC 33912 / PCC 7942 / FACHB-805) (Anacystis nidulans R2): argG (Q31SC8)
- Synechococcus sp. (strain ATCC 27144 / PCC 6301 / SAUG 1402/1) (Anacystis nidulans): argG (Q5N1Z2)
- Synechococcus sp. (strain CC9311): argG (Q0I607)
- Synechococcus sp. (strain CC9605): argG (Q3AG78)
- Synechococcus sp. (strain CC9902): argG (Q3AVL9)
- Synechococcus sp. (strain JA-2-3B'a(2-13)) (Cyanobacteria bacterium Yellowstone B-Prime): argG (Q2JKS2)
- Synechococcus sp. (strain JA-3-3Ab) (Cyanobacteria bacterium Yellowstone A-Prime): argG (Q2JWE1)
- Synechococcus sp. (strain RCC307): argG (A5GX16)
- Synechococcus sp. (strain WH7803): argG (A5GPT0)
- Synechocystis sp. (strain ATCC 27184 / PCC 6803 / Kazusa): argG (P77973)
- Syntrophobacter fumaroxidans (strain DSM 10017 / MPOB): argG (A0LEB2)
- Syntrophotalea carbinolica (strain DSM 2380 / NBRC 103641 / GraBd1) (Pelobacter carbinolicus): argG (Q3A1V1)
- Syntrophus aciditrophicus (strain SB): argG (Q2LT97)
- Thermoanaerobacter pseudethanolicus (strain ATCC 33223 / 39E) (Clostridium thermohydrosulfuricum): argG (B0KBW5)
- Thermoanaerobacter sp. (strain X514): argG (B0K4D8)
- Thermobifida fusca (strain YX): argG (Q47N84)
- Thermoplasma acidophilum (strain ATCC 25905 / DSM 1728 / JCM 9062 / NBRC 15155 / AMRC-C165): argG (Q9HKF1)
- Thermoplasma volcanium (strain ATCC 51530 / DSM 4299 / JCM 9571 / NBRC 15438 / GSS1): argG (Q97A55)
- Thermosynechococcus vestitus (strain NIES-2133 / IAM M-273 / BP-1): argG (Q8DKY7)
- Thermotoga maritima (strain ATCC 43589 / DSM 3109 / JCM 10099 / NBRC 100826 / MSB8): argG (Q9X2A1)
- Thermotoga neapolitana (strain ATCC 49049 / DSM 4359 / NBRC 107923 / NS-E): argG (B9K8S7)
- Thermotoga petrophila (strain ATCC BAA-488 / DSM 13995 / JCM 10881 / RKU-1): argG (A5ILL1)
- Thermotoga sp. (strain RQ2): argG (B1LAP4)
- Thermus thermophilus (strain ATCC 27634 / DSM 579 / HB8): argG (P59846)
- Thermus thermophilus (strain ATCC BAA-163 / DSM 7039 / HB27): argG (P61526)
- Thiobacillus denitrificans (strain ATCC 25259 / T1): argG (Q3SHT1)
- Trichodesmium erythraeum (strain IMS101): argG (Q117P0)
- Trichormus variabilis (strain ATCC 29413 / PCC 7937) (Anabaena variabilis): argG (Q3MBE6)
- Variovorax paradoxus (strain S110): argG (C5CUG9)
- Vesicomyosocius okutanii subsp. Calyptogena okutanii (strain HA): argG (A5CXM9)
- Vibrio campbellii (strain ATCC BAA-1116): argG (A7MXB9)
- Vibrio cholerae serotype O1 (strain ATCC 39315 / El Tor Inaba N16961): argG (Q9KNT8)
- Vibrio cholerae serotype O1 (strain ATCC 39541 / Classical Ogawa 395 / O395): argG (A5F4Z4)
- Vibrio cholerae serotype O1 (strain M66-2): argG (C3LRV3)
- Vibrio parahaemolyticus serotype O3:K6 (strain RIMD 2210633): argG (P59605)
- Vibrio vulnificus (strain CMCP6): argG (Q8DCN0)
- Vibrio vulnificus (strain YJ016): argG (Q7MH72)
- Wolinella succinogenes (strain ATCC 29543 / DSM 1740 / CCUG 13145 / JCM 31913 / LMG 7466 / NCTC 11488 / FDC 602W) (Vibrio succinogenes): argG (Q7M7P6)
- Xanthobacter versatilis: argG (A7IGW4)
- Xanthomonas campestris pv. campestris (strain ATCC 33913 / DSM 3586 / NCPPB 528 / LMG 568 / P 25): argG (Q8P8J4)
- Xanthomonas citri pv. citri (strain 306): argG (Q8PK26)
- Xenopus laevis (African clawed frog): ass1 (Q7ZWM4)
- Xenopus tropicalis (Western clawed frog) (Silurana tropicalis): ass1 (Q5M8Z6)
- Xylella fastidiosa (strain 9a5c): argG (Q9PEM9)
- Xylella fastidiosa (strain Temecula1 / ATCC 700964): argG (P59606)
- Yersinia enterocolitica serotype O:8 / biotype 1B (strain NCTC 13174 / 8081): argG (A1JTL6)
- Yersinia pestis: argG (Q8ZFV7)
- Yersinia pestis (strain Pestoides F): argG (A4TKI3)
- Yersinia pestis bv. Antiqua (strain Angola): argG (A9R622)
- Yersinia pestis bv. Antiqua (strain Nepal516): argG (Q1CGZ2)
- Yersinia pseudotuberculosis serotype I (strain IP32953): argG (Q66C31)
- Yersinia pseudotuberculosis serotype IB (strain PB1/+): argG (B2JZQ2)
- Yersinia pseudotuberculosis serotype O:1b (strain IP 31758): argG (A7FJE9)
- Yersinia pseudotuberculosis serotype O:3 (strain YPIII): argG (B1JPT9)
- Zymomonas mobilis subsp. mobilis (strain ATCC 31821 / ZM4 / CP4): argG (Q5NNQ0)
